MAPK signalling pathway with and without BRAF alterations
Paediatric Gliomas: BRAF and Histone H3 as Biomarkers, Therapy and Perspective of Liquid Biopsies. Jean Yin Tan, et al. Cancers (Basel). 2021 Feb;13(4):607. PMC7913734, F1

MAPK signalling pathway with and without BRAF alterations. In the normal MAPK signalling pathway (a) BRAF interacts with RAS, and the complex activates subsequent proteins in the pathway to promote normal cell proliferation. However, when the BRAF is mutated (b) it causes a continuous activation of MAPK pathway, which results in uncontrolled cell proliferation, leading to malignancies.

Candidate Homo sapiens genes, from OCR of the figure and alias matching: MAPK14, MAPK3, MAPK8, MAPK11, MAPK13, MAPK12, MAPK1, MAPK9, MAPK10, BRAF, HRAS, KRAS, NRAS, MAP2K1, MAP2K2
